Negative regulation of (G alpha s GDP-GTP exchange signaling) ( GPCR signaling (cholera toxin) )
Source: INOH, through Pathway Commons. Organism: Homo sapiens.
Genes (20): GNAS, RGS1, RGS10, RGS11, RGS12, RGS13, RGS14, RGS16, RGS17, RGS18, RGS19, RGS2, RGS20, RGS3, RGS4, RGS5, RGS6, RGS7, RGS8, RGS9
Small molecules (2): GDP; GTP
These relations were computed from reaction records, so a cited paper may support only one of the underlying steps. Where INOH names a whole class, such as kinases, every member is listed, tested or not.

Relations between its molecules:
- GTP is consumed under control of GNAS [PMID 11604548]; RGS1, RGS10, RGS11, RGS12, RGS13, RGS14, RGS16, RGS17, RGS18, RGS19, RGS2, RGS20, RGS3, RGS4, RGS5, RGS6, RGS7, RGS8, RGS9 [PMID 8774883, 11604548].
- GTP is used to produce GDP [PMID 8774883, 11604548, 15780592, 17097148, 17604717, 18466115 and 2 more].
- GNAS controls production of GDP [PMID 11604548].
- Each of RGS1, RGS10, RGS11, RGS12, RGS13, RGS14, RGS16, RGS17, RGS18, RGS19, RGS2, RGS20, RGS3, RGS4, RGS5, RGS6, RGS7, RGS8, RGS9 controls production of GDP [PMID 8774883, 11604548].